Type: synthetic organic

Targets:
M1 receptor [CHRM1] (agonist, full agonist; pKi 8.6; human; PMID 9224827)
M2 receptor [CHRM2] (agonist, full agonist; pKi 7.9; human; PMID 9224827)
M3 receptor [CHRM3] (agonist, full agonist; pKi 8.1; human; PMID 9224827)
M4 receptor [CHRM4] (agonist, full agonist; pKi 8.7; human; PMID 9224827)

Ligand: pentylthio-TZTP